Relations of Homo sapiens ADAMTSL4 in Comparative Toxicogenomics Database, through Pathway Commons
Pathway Commons computed the links between genes from records about chemicals. Many just mean that two genes share a chemical or a treatment in the cited papers.

ADAMTSL4 has its expression controlled by TGFB1 [PMID 30165855].
ADAMTSL4 is affected by 17beta-estradiol [PMID 30165855]; 2,3,7,8-tetrachlorodibenzodioxine [PMID 18796159, 20106945]; Aflatoxin B2 alpha [PMID 30157460]; Arsenic [PMID 32603190]; N(alpha)-methyl-L-tryptophan [PMID 31054353]; aflatoxin B1 [PMID 30157460]; all-trans-retinoic acid [PMID 33167477]; aristolochic acid A [PMID 33212167]; benzo[a]pyrene [PMID 20106945, 20127859, 26238291, 27901495]; cadmium atom [PMID 23369406]; cadmium dichloride [PMID 26472689]; cisplatin [PMID 20705681]; copper(II) sulfate [PMID 19549813]; cyclosporin A [PMID 20106945]; diazinon [PMID 22964155]; dicrotophos [PMID 28302478]; nickel atom [PMID 24768652]; ozone [PMID 35430440]; paclitaxel [PMID 20705681]; paracetamol [PMID 29067470, 33387578]; pentanal [PMID 26079696]; propanal [PMID 26079696]; quercetin [PMID 21632981]; silicon dioxide [PMID 25895662]; sodium arsenite [PMID 29361514, 34032870].
ADAMTSL4 is affected by sulforaphane [PMID 31838189]; sunitinib [PMID 31533062]; tris(2-butoxyethyl) phosphate [PMID 29024780]; valproic acid [PMID 29154799].